Pathway figure: Schematic showing signaling mechanism of B3 integrin-mediated Ub for NFKB activation and cIAP1 expression during compensatory cardiac hypertrophy
Paper: β3 Integrin-mediated ubiquitination activates survival signaling during myocardial hypertrophy. Rebecca K. Johnston, et al. FASEB J. 2009 Aug;23(8):2759-2771. PMC2717769, Figure 7
Candidate Homo sapiens genes, from OCR of the figure and alias matching: NFKB2, RELA, ACTC1, BIRC2, ACTA1, ACTA2, REL, ACTG2, ACTB, RBM15, NFKB1, ACTG1, RELB

Caption: Schematic showing signaling mechanism of β3 integrin-mediated Ub for NFκB activation and cIAP1 expression during compensatory cardiac hypertrophy. The β3 integrin recognizes the RGD motif of extracellular matrix (ECM) proteins and responds by clustering, followed by recruitment of molecules onto the actin cytoskeleton to create a focal adhesion complex in order to mediate downstream intracellular signaling responses, including enhanced Ub. This can be recreated in vitro by overlaying cardiomyocytes with collagen containing an RGD peptide. During PO in vivo or RGD treatment in vitro, IκB undergoes phosphorylation, which is not β3 integrin-specific. However, when β3 integrin is activated, phosphorylated IκB is recruited to the actin-cytoskeleton complex (a protein complex resistant to Triton X-100 solubilization), where it is recognized for Ub and subsequent degradation. NFκB is then freed in the cytoplasm and translocates to the nucleus for transcription of cIAP1, an E3 ligase. cIAP1 is also recruited to the cytoskeleton, and it promotes Ub and negatively regulates the proapoptotic caspase pathway for cell survival.
